adropin
KEGG ortholog K25411
Symbol: ENHO

## Functional classification
KEGG Orthology (KO) > Not Included in Pathway or Brite > Unclassified: signaling and cellular processes > Signaling proteins

## Genes in model organisms
Homo sapiens (human): ENHO
Mus musculus (house mouse): Enho
Rattus norvegicus (rat): Enho

## References
Kumar KG et al. Identification of adropin as a secreted factor linking dietary macronutrient intake with energy homeostasis and lipid metabolism. Cell Metab 8:468-81 (2008) doi:10.1016/j.cmet.2008.10.011
Wang SP et al. Molecular cloning, characterization and expression of the energy homeostasis-associated gene in piglet. J Zhejiang Univ Sci B 16:524-32 (2015) doi:10.1631/jzus.B1400260
